NatC N-alpha-acetyltransferase complex, testis-specific variant
Organism: Drosophila melanogaster
Complex Portal accession: CPX-7961
Also called: NATC-T complex

N(alpha)-acetyltransferases responsible for the covalent attachment of an acetyl group (CH3CO) to the free alpha-amino group (NH3+) at the N-terminal end of a polypeptide, one of the most common co-translational modifications. This changes the electrostatic properties of proteins and therefore protein function, stability and localization. NatC acetylates N-terminal methionine of proteins with hydrophobic/amphipathic N-termini (Met-Leu- Met-Ile-, Met-Phe-, Met-Trp-, Mat-Val-, Met-Met-, Met-His-, and Met-Lys-) to varying degrees. This variant is highly expressed in the testis.

Gene Ontology: peptide alpha-N-acetyltransferase activity (GO:0004596); NatC complex (GO:0031417)

Components:
- Sbat (N-alpha-acetyltransferase 38, NatC auxiliary subunit, UniProt Q8IPZ7)
- Naa30B (UniProt Q8IRH2)
- Naa35 (N-alpha-acetyltransferase 35, NatC auxiliary subunit homolog, UniProt Q9W1A2)

EC: 2.3.1.256
Rhea reactions: RHEA:50560, RHEA:50520, RHEA:50524, RHEA:50528, RHEA:50532
Evidence: biological system reconstruction evidence based on inference from background scientific knowledge used in manual assertion (ECO:0005547)
References: PMID 26861501